Attention deficit hyperactivity disorder (ADHD)
KEGG disease H01895
Category: Mental and behavioural disorder

Attention-deficit hyperactivity disorder (ADHD) is a common psychiatric disorder first diagnosed in childhood and frequently persistent throughout adult life. The disorder is classically characterized by symptoms of inattention, impulsivity, and hyperactivity. Many children with ADHD go on to have problems related to education, social functioning, and/or other mental illness as adolescents and young adults. Although heritability estimates are consistently high, ADHD is a genetically complex disorder characterized by multifactorial inheritance involving numerous genes of moderate effect. Reports implicate variants of genes important for the synthesis, uptake, transport and receptor binding of dopamine in the etiology of ADHD. And interaction between the dopamine and serotonin systems has been implicated in both the pathophysiology of ADHD and the mechanism of action of widely used stimulant compounds.

[Genes]
(ADHD) DRD5 (dopamine receptor D5)
(ADHD) DRD4 (dopamine receptor D4)
(ADHD7) TPH2 (tryptophan hydroxylase 2)
(ADHD8) CDH2 (cadherin 2)

[Pathways]
Tryptophan metabolism (hsa00380)
Dopaminergic synapse (hsa04728)
Serotonergic synapse (hsa04726)
Neuroactive ligand signaling (hsa04082)

[Networks]
Dopamine and serotonin metabolism (nt06028)
Neuroactive ligand signaling (nt06544)

[Drugs]
Guanfacine hydrochloride
Viloxazine hydrochloride
Amfetamine
Amphetamine sulfate
Dextroamphetamine
Dextroamphetamine sulfate
Methamphetamine hydrochloride
Methylphenidate
Methylphenidate hydrochloride
Atomoxetine hydrochloride
Dexmethylphenidate hydrochloride
Lisdexamfetamine dimesylate
Serdexmethylphenidate and dexmethylphenidate
Amphetamine aspartate, amphetamine sulfate, dextroamphetamine saccharate and dextroamphetamine sulfate

[Classification]
Human diseases in ICD-11 classification > 06 Mental, behavioural or neurodevelopmental disorders > Neurodevelopmental disorders > 6A05  Attention deficit hyperactivity disorder
Pathway-based classification of diseases > Amino acid metabolism > nt06028  Dopamine and serotonin metabolism
Pathway-based classification of diseases > Cellular process > nt06544  Neuroactive ligand signaling

[Cross-references]
ICD-11: 6A05
MeSH: D001289
OMIM: 143465 613003 619957

[References]
Matthews M et al. Attention deficit hyperactivity disorder. Curr Top Behav Neurosci 16:235-66 (2014) doi:10.1007/7854_2013_249
Roskell NS et al. Systematic evidence synthesis of treatments for ADHD in children and adolescents: indirect treatment comparisons of lisdexamfetamine with methylphenidate and atomoxetine. Curr Med Res Opin 30:1673-85 (2014) doi:10.1185/03007995.2014.904772
Bello NT. Clinical utility of guanfacine extended release in the treatment of ADHD in children and adolescents. Patient Prefer Adherence 9:877-85 (2015) PMID:26170637 [drug]
Kustanovich V et al. Transmission disequilibrium testing of dopamine-related candidate gene polymorphisms in ADHD: confirmation of association of ADHD with DRD4 and DRD5. Mol Psychiatry 9:711-7 (2004) PMID:14699430 [ADHD]
Walitza S et al. Transmission disequilibrium of polymorphic variants in the tryptophan hydroxylase-2 gene in attention-deficit/hyperactivity disorder. Mol Psychiatry 10:1126-32 (2005) PMID:16116490 [ADHD7]
Halperin D et al. CDH2 mutation affecting N-cadherin function causes attention-deficit hyperactivity disorder in humans and mice. Nat Commun 12:6187 (2021) PMID:34702855 [ADHD8]
